MNXR147322: cholesterol ester acylhydrolase

Reaction: cholesterol + Carboxylic acid = Cholesterol ester + H2O
Not balanced or not checked.
EC numbers: 3.1.1.13 (sterol esterase)

The same reaction in each source database:
- ModelSEED rxn01066 (cholesterol ester acylhydrolase; R01462): H2O + Cholesterol ester = Carboxylic acid + H+ + Cholesterol
